EC 1.2.1.71: succinylglutamate-semialdehyde dehydrogenase (BRENDA)
Reaction: N-succinyl-L-glutamate 5-semialdehyde + NAD+ + H2O = N-succinyl-L-glutamate + NADH + 2 H+
Class: Oxidoreductases > Acting on the aldehyde or oxo group of donors > With NAD+ or NADP+ as acceptor
Synonyms: aruD, AstD, N-succinylglutamate 5-semialdehyde dehydrogenase, SGSD, succinic semialdehyde dehydrogenase, succinylglutamic semialdehyde dehydrogenase
BRENDA pathways: arginine metabolism
KEGG pathways: Arginine and proline metabolism
MetaCyc pathways: L-arginine degradation II (AST pathway)

Vander Wauven, C.; Jann, A.; Haas, D.; Leisinger, T.; Stalon, V. N2-Succinylornithine in ornithine catabolism of Pseudomonas aeruginosa (1988), Arch. Microbiol., 150, 400-404.
Organisms: Pseudomonas aeruginosa
Natural substrates and products: fourth enzyme of the arginine succinyltransferase pathway
Names used: aruD

Tricot, C.; Vander Wauven, C.; Wattiez, R.; Falmagne, P.; Stalon, V. Purification and properties of a succinyltransferase from Pseudomonas aeruginosa specific for both arginine and ornithine (1994), Eur. J. Biochem., 224, 853-861.
Organisms: Pseudomonas aeruginosa

Schneider, B.L.; Kiupakis, A.K.; Reitzer, L.J. Arginine catabolism and the arginine succinyltransferase pathway in Escherichia coli (1998), J. Bacteriol., 180, 4278-4286.
Organisms: Escherichia coli
Natural substrates and products: N-succinyl-L-glutamate 5-semialdehyde + NAD+ + H2O -> N-succinyl-L-glutamate + NADH + H+ (fourth enzyme of arginine succinyltransferase pathway)
Cofactors: NAD+
Names used: aruD; AstD; N-succinylglutamate 5-semialdehyde dehydrogenase; SGSD; succinic semialdehyde dehydrogenase; succinylglutamic semialdehyde dehydrogenase

BRENDA reference 662771
Organisms: Burkholderia cepacia, Klebsiella aerogenes, Klebsiella aerogenes MK53
Protein: MK53 [Klebsiella aerogenes, Klebsiella aerogenes MK53]
Natural substrates and products: N-succinyl-L-glutamate 5-semialdehyde + NAD+ + H2O -> N-succinyl-L-glutamate + NADH + 2 H+ (fourth enzyme of arginine succinyltransferase pathway) [Klebsiella aerogenes, Klebsiella aerogenes MK53]; N-succinyl-L-glutamate 5-semialdehyde + NAD+ + H2O -> N-succinyl-L-glutamate + NADH + H+ (fourth enzyme of arginine succinyltransferase pathway) [Burkholderia cepacia]
Substrates and products: N-succinyl-L-glutamate 5-semialdehyde + NAD+ + H2O -> N-succinyl-L-glutamate + NADH + 2 H+ [Klebsiella aerogenes, Klebsiella aerogenes MK53]; N-succinyl-L-glutamate 5-semialdehyde + NAD+ + H2O -> N-succinyl-L-glutamate + NADH + H+ [Burkholderia cepacia]